Strigolactone ABC-rings (cpd18019) in ModelSEED biochemistry

formula C14H18O3, charge 0; SMILES CC1(C)CCCC2=C1[C@H]1OC(=O)/C(=C/O)[C@H]1C2; InChIKey UTOQMVIHBGIRGU-DTHKZTQTSA-N

KEGG C18036

Formed in:
- beta-Carotene => Strigolactone ABC-rings (rxn15892)
Consumed in:
- Strigolactone ABC-rings => 5-Deoxystrigol (rxn15893)